MNXR201214: reaction in the MetaNetX namespace

Reaction: spermine (MNXM408) + 2 O2 (MNXM735438) + 2 H2O (WATER) = 2 NH4(+) (MNXM729302) + 2 H2O2 (MNXM732620) + spermine dialdehyde (MNXM82536)
Mass and charge balanced.
Compounds:
- spermine (MNXM408; chebi:45725), C10H30N4, charge 4, SMILES [NH3+]CCC[NH2+]CCCC[NH2+]CCC[NH3+]
- O2 (MNXM735438; chebi:15379), O2, charge 0, SMILES O=O
- H2O (WATER; mnx:WATER), H2O, charge 0, SMILES [H]O[H]
- NH4(+) (MNXM729302; chebi:28938), H4N, charge 1, SMILES [H][N+]([H])([H])[H]
- H2O2 (MNXM732620; chebi:16240), H2O2, charge 0, SMILES [H]OO[H]
- spermine dialdehyde (MNXM82536; chebi:180902), C10H22N2O2, charge 2, SMILES O=CCC[NH2+]CCCC[NH2+]CCC=O

The same reaction in each source database:
- Rhea 69136: spermine + 2 O2 + 2 H2O = spermine dialdehyde + 2 H2O2 + 2 NH4(+)
